YAP1P1 (Homo sapiens): relations recorded in Comparative Toxicogenomics Database

YAP1P1 is affected by S-(1,2-dichlorovinyl)-L-cysteine [PMID 35811015]; aristolochic acid A [PMID 33212167]; lipopolysaccharide [PMID 35811015].